Signaling pathways that converge on p38 mitogen-activated protein kinase (MAPK) activation and formation of plexiform-like lesions in pulmonary arterial hypertension (PAH)
Plexiform Arteriopathy in Rodent Models of Pulmonary Arterial Hypertension. Brandon L. Carman, et al. Am J Pathol. 2019 Jun;189(6):1133-1144. PMC6584781, Figure 1

Signaling pathways that converge on p38 mitogen-activated protein kinase (MAPK) activation and formation of plexiform-like lesions in pulmonary arterial hypertension (PAH). In both hypoxia (Hx) and monocrotaline (MCT) animal models and in human disease, p38 MAPK signaling through IL-6 provides a link between vascular remodeling and inflammation. IL-6 activates STAT3 in a process dependent on serine phosphorylation by p38 kinase and tyrosine phosphorylation by Src. STAT3 activation in both human and experimental models of PAH accounts for the modulation of the expression of several proteins implicated in PAH pathogenesis. Protein components of the vascular endothelial growth factor (VEGF) signaling pathway have been implicated as potential biomarkers in experimental models and human PAH; however, the signaling pathways involved are not clear. Interestingly, in cancer cells, a link between VEGF receptor (VEGFR) and p38 kinase has been reported., VEGF, acting through its receptor, activates p38 MAPK; and induces expression of erythroblast transformation–specific 1 (ETS1), an important trans regulator of matrix metallopeptidase (MMP) genes, including MMP9. During hypoxia, activation of p38 MAPK signaling is likely to prevent prolyl hydroxylase domain proteins (PHDs) from hydroxylating proline residues of hypoxia-inducible factor (HIF), leading to its activation. Finally, intersectin (ITSN) deficiency and the Epsin15-homology domain fragment of ITSN (EHITSN) expression trigger a pathogenic p38 MAPK/Elk1 signaling pathway, leading to plexiform lesion formation in severe PAH. As EHITSN localizes to the nucleus, a direct effect on transcription factors cannot be ruled out. GrB, granzyme B; Su-Hx-Nx, a model in which, after a single injection of Sugen5416 and 3 weeks of hypobaric Hx, the rats were returned to normoxia for 10 to 11 weeks; Tg, transgenic; TNF-α, tumor necrosis factor-α.

Automatic matches of the figure's words to Homo sapiens gene names (unchecked): TG, TSN, STAT3, ELK1, MMP9, VEGFC
